# Pamidronate Drug Metabolism Pathway (SMP0145438, PW147107)

Organism: Homo sapiens
Category: Metabolic

## Proteins
Solute carrier organic anion transporter family member 1B1 (SLCO1B1, Q9Y6L6)

## Compounds and other labels in the diagram
Gadoversetamide; Liver; Pamidronate

## Summary
Gadoversetamide is a drug that is not metabolized by the human body as determined by current research and biotransformer analysis. Gadoversetamide passes through the liver and is then excreted from the body mainly through the kidney.

## References
PMID 29126136, PMID 10358072, PMID 10601278, PMID 10644574